Pathway: dTTP biosynthesis
Organism: Buchnera aphidicola subsp. Acyrthosiphon pisum (strain Tuc7)

Class: Pyrimidine metabolism

Member: Thymidylate synthase, gene thyA (BUAPTUC7_434), UniProt B8D7X0, EC 2.1.1.45
  dUMP + (6R)-5,10-methylene-5,6,7,8-tetrahydrofolate = 7,8-dihydrofolate + dTMP [RHEA:12104]
  Location: Cytoplasm
  Evidence for the pathway: by sequence model
